Regulon: AcnR regulon
Species: Saccharomonospora viridis DSM 43017
Database: RegPrecise 3
Biological process: Tricarboxylic acid cycle
Effector: Citrate
Regulator family: TetR
Regulator locus tag: Svir_22500
Regulog: AcnR - Frankineae/Propionibacterineae/Pseudonocardiaceae
Regulator type: Transcription factor
Regulation mode: repressor
Size: 3 genes in 3 operons
Method: comparative genomics reconstruction; positions are relative to the first gene's start codon

Regulated operons:
Operon acnR
  Site: CAGTACGTACGTACGG at -52 (score 4.7)
  acnR (Svir_22500): Aconitase gene transcriptional regulator AcnR, TetR family
Operon acnA
  Site: AAGGACAAGCGTACGG at -119 (score 4.6)
  acnA (Svir_22420): Aconitate hydratase (EC 4.2.1.3)
Operon icd
  Site: CAGTACGCTTGTACCG at -75 (score 5.4)
  icd (Svir_05050): Isocitrate dehydrogenase [NADP] (EC 1.1.1.42)
